Ortholog: Herelleviridae DNA polymerase
KEGG ortholog K26645
Symbol: pol

## Functional classification
KEGG Orthology (KO) > Not Included in Pathway or Brite > Unclassified: genetic information processing > Viral proteins
